Pathway figure: <bold>Hh signalling and cancer:</bold> Growth factors can increase the concentration of ligand which prevents the inhibitory effect of PTCH
Paper: Hedgehog Signalling Pathway: Carcinogenesis and Targeted Therapy. Abdolali Ebrahimi, et al. Iran J Cancer Prev. 2013 Winter;6(1):36-43. PMC4142901, F1
Automatic matches of the figure's words to Homo sapiens gene names (unchecked): MSX2, DHH, SHH, IHH, GSK3B, SUFU, GLI1, GLI2, GLI3, BCL2, KIF7
Automatic matches of the figure's words to Mus musculus gene names (unchecked): Msx2, Dhh, Shh, Ihh, Gsk3b, Sufu, ras, Gli1, Gli2, Gli3, Bcl2, Kif7

Caption: <bold>Hh signalling and cancer:</bold> Growth factors can increase the concentration of ligand which prevents the inhibitory effect of PTCH. Active Smo upregulates the GLI in cooperation with Fu. Finally GLI affects target genes. P53 and GLI antagonize one another, SUFU blocks the GLI, GLI2 and GLI3 could have activating or inhibitory effects whereas GLI1 is an activator of transcription. SmoC is actived Smo and inhibits GSK3β, PKA, and CKI. KIF7 is activator of GLI. Wnt and Hh signalling work together in a feedback loop manner.
